MNXR171121: reaction in the MetaNetX namespace

Reaction: N(omega)-methyl-L-arginyl-[protein] (MNXM1090407) + formaldehyde (MNXM1364673) + CO2 (MNXM13) + succinate (MNXM25) = N(omega),N(omega)'-dimethyl-L-arginyl-[protein] (MNXM1090409) + 2-oxoglutarate (MNXM1368744) + O2 (MNXM735438)
Not balanced or not checked.
Compounds:
- N(omega)-methyl-L-arginyl-[protein] (MNXM1090407; rheaG:11990)
- formaldehyde (MNXM1364673; chebi:16842), CH2O, charge 0, SMILES [H]C([H])=O
- CO2 (MNXM13; chebi:16526), CO2, charge 0, SMILES O=C=O
- succinate (MNXM25; chebi:30031), C4H4O4, charge -2, SMILES O=C([O-])CCC(=O)[O-]
- N(omega),N(omega)'-dimethyl-L-arginyl-[protein] (MNXM1090409; rheaG:11992)
- 2-oxoglutarate (MNXM1368744; chebi:16810), C5H4O5, charge -2, SMILES O=C([O-])CCC(=O)C(=O)[O-]
- O2 (MNXM735438; chebi:15379), O2, charge 0, SMILES O=O

The same reaction in each source database:
- Rhea 58472: N(omega),N(omega)'-dimethyl-L-arginyl-[protein] + 2-oxoglutarate + O2 = N(omega)-methyl-L-arginyl-[protein] + formaldehyde + succinate + CO2
